# Cohesin-SA2 complex

Organism: Homo sapiens

## Subunits
Double-strand-break repair protein rad21 homolog (RAD21, UniProt O60216). Cleavable component of the cohesin complex, involved in chromosome cohesion during cell cycle, in DNA repair, and in apoptosis. The cohesin complex is required for the cohesion of sister chromatids after DNA replication. The cohesin complex apparently forms a large proteinaceous ring within which sister chromatids can be trapped. At metaphase-anaphase transition, this protein is cleaved by separase/ESPL1 and dissociates from chromatin, allowing sister chromatids to segregate. The cohesin complex may also play a role in spindle pole assembly during mitosis. Also plays a role in apoptosis, via its cleavage by caspase-3/CASP3 or caspase-7/CASP7 during early steps of apoptosis: the C-terminal 64 kDa cleavage product may act as a nuclear signal to initiate cytoplasmic events involved in the apoptotic pathway.
Structural maintenance of chromosomes protein 1A (SMC1A, UniProt Q14683). Involved in chromosome cohesion during cell cycle and in DNA repair. Central component of cohesin complex. The cohesin complex is required for the cohesion of sister chromatids after DNA replication. The cohesin complex apparently forms a large proteinaceous ring within which sister chromatids can be trapped. At anaphase, the complex is cleaved and dissociates from chromatin, allowing sister chromatids to segregate. The cohesin complex may also play a role in spindle pole assembly during mitosis. Involved in DNA repair via its interaction with BRCA1 and its related phosphorylation by ATM, or via its phosphorylation by ATR. Works as a downstream effector both in the ATM/NBS1 branch and in the ATR/MSH2 branch of S-phase checkpoint.
Structural maintenance of chromosomes protein 3 (SMC3, UniProt Q9UQE7). Central component of cohesin, a complex required for chromosome cohesion during the cell cycle. The cohesin complex may form a large proteinaceous ring within which sister chromatids can be trapped. At anaphase, the complex is cleaved and dissociates from chromatin, allowing sister chromatids to segregate. Cohesion is coupled to DNA replication and is involved in DNA repair. The cohesin complex plays also an important role in spindle pole assembly during mitosis and in chromosomes movement.
Cohesin subunit SA-2 (STAG2, UniProt Q8N3U4). Component of cohesin complex, a complex required for the cohesion of sister chromatids after DNA replication. The cohesin complex apparently forms a large proteinaceous ring within which sister chromatids can be trapped. At anaphase, the complex is cleaved and dissociates from chromatin, allowing sister chromatids to segregate. The cohesin complex may also play a role in spindle pole assembly during mitosis.